PRDM6: pathway-derived functional interactions
Reactome functional interaction network. Organism: Homo sapiens.

- PRDM6 is acted on by [expression control] CTBP2, SUZ12.